Curated chemical-gene interactions, Comparative Toxicogenomics Database
Organism: Cricetulus griseus

The compound results in decreased activity of protein:
- TOP2A (PMID 23340199)

Compound: clinafloxacin (MeSH C057477)
